Olfr656 (MGI:MGI:3030490)
Organism: Mus musculus
Type: Gene Ontology causal activity model

Annotated activities:
- Or52p1 acts causally upstream of or within sensory perception of smell [sequence alignment: PMID 14611657]
- Or52p1 acts causally upstream of or within G protein-coupled receptor signaling pathway [sequence alignment: PMID 14611657]
- Or52p1 has olfactory receptor activity [sequence alignment: PMID 14611657]
Other statements:
- Or52p1 (located in membrane) [sequence alignment: PMID 14611657]